TALE/TGIF homeobox
Organism: Homo sapiens
Source: UniProt family, family

Members (4):
- TGIF1, TGIF2, TGIF2LX, TGIF2LY